Ortholog: Straboviridae endonuclease V
KEGG ortholog K21522
Symbol: denV
EC: 3.2.2.17

[Functional classification]
  KEGG Orthology (KO) > Brite Hierarchies > Viral protein families > Viral proteins
  Enzymes > 3. Hydrolases > 3.2  Glycosylases > 3.2.2  Hydrolysing N-glycosyl compounds > 3.2.2.17  deoxyribodipyrimidine endonucleosidase
  Viral proteins > dsDNA viruses (phages) > Escherichia phage

[References]
  Gordon LK and Haseltine WA. Comparison of the cleavage of pyrimidine dimers by the bacteriophage T4 and Micrococcus luteus UV-specific endonucleases. J Biol Chem 255:12047-50 (1980) PMID:6254991
